EC 2.8.1.11: molybdopterin synthase sulfurtransferase (BRENDA)
KEGG pathways: Thiamine metabolism
MetaCyc pathways: molybdopterin biosynthesis
BRENDA pathways: molybdenum cofactor biosynthesis

Protein:
- Escherichia coli, Homo sapiens [Dahl 2011, Fraesdorf 2014]
- gene cnxF; Aspergillus nidulans [Appleyard 1998]
- gene moeB; Escherichia coli [Leimkuehler 2001]
- MOCS3 (O95396); Homo sapiens [Matthies 2005, Krepinsky 2007, Marelja 2008, Chowdhury 2012, Matthies 2004]

Reaction and mechanism:
- [molybdopterin-synthase sulfur-carrier protein]-Gly-Gly-AMP + [cysteine desulfurase]-S-sulfanyl-L-cysteine + reduced acceptor = AMP + [molybdopterin-synthase sulfur-carrier protein]-Gly-NH-CH2-C(O)SH + [cysteine desulfurase]-L-cysteine + oxidized acceptor (double displacement mechanism that requires the transient formation of a stable persulfide-containing intermediate); Homo sapiens [Matthies 2005]

Natural substrates and products:
- MOCS3 activates both MOCS2A and URM1 by adenylation and a subsequent sulfur transfer step for the formation of the thiocarboxylate group at the C-terminus of each protein The sulfur is mobilized from L-cysteine by NFS1, a pyridoxal phosphate-dependent L-cysteine desulfurase, which forms a persulfide group on its conserved Cys-381 residue. The persulfide group is further transferred to Cys-412 of the C-terminal rhodanese-like domain of MOCS3; Homo sapiens [Chowdhury 2012]
- MOCS3 catalyzes both the adenylation and the subsequent generation of a thiocarboxylate group at the C-terminus of MOCS2A during Moco biosynthesis in humans. In humans and most eukaryotes thiosulfate is not the physiologic sulfur donor for MOCS3; Homo sapiens [Krepinsky 2007]
- [molybdopterin-synthase sulfur-carrier protein]-Gly-Gly-AMP + [cysteine desulfurase]-S-sulfanyl-L-cysteine -> AMP + [molybdopterin-synthase sulfur-carrier protein]-Gly-NH-CH2-C(O)SH + cysteine desulfurase; Homo sapiens, Escherichia coli [Matthies 2005, Leimkuehler 2001, Marelja 2008, Dahl 2011, Chowdhury 2012]

Substrates and products:
- MOCS3 and the MOCS3 rhodanese-like domain, MOCS3-RLD, are also capable to catalyze the transfer of sulfur from thiosulfate to cyanide and shows dithiothreitol:thiosulfate oxidoreductase activity, kinetics, overview; Homo sapiens [Chowdhury 2012]
- formation of a defined in vitro system consisting of MPT synthase, MoeB, Mg-ATP, IscS, L-cysteine, and YnjE, overview; Escherichia coli [Dahl 2011]
- the MOCS3 rhodanese-like domain, MOCS3-RLD, is also capable to catalyze the transfer of sulfur from thiosulfate to cyanide and shows dithiothreitol:thiosulfate oxidoreductase activity, kinetics, overview; Homo sapiens [Krepinsky 2007]
- the MOCS3 rhodanese-like domain, MOCS3-RLD, is also capable to catalyze the transfer of sulfur from thiosulfate to cyanide. Recombinant MOCS3 can activate MOCS2A but not endogenous Escherichia coli MoaD. MOCS3 exhibits sulfurtransferase activity only with thiosulfate, clearly identifying the enzyme as thiosulfate sulfurtransferase. The thiosulfate sulfurtransferase activity of the separated MOCS3-RLD protein is comparable to that of intact MOCS3; Homo sapiens [Matthies 2004]
- the enzyme interacts with tRNA thiouridine modification protein TUM1; Homo sapiens [Fraesdorf 2014]
- the two-domain protein MOCS3 catalyzes both the adenylation and the subsequent generation of a thiocarboxylate group at the C-terminus of MOCS2A by its C-terminal rhodanese-like domain (RLD), low activity ofMOCS3-RLD with thiosulfate as sulfur donor; Homo sapiens [Marelja 2008]
- [molybdopterin-synthase sulfur-carrier protein]-Gly-Gly-AMP + [cysteine desulfurase]-S-sulfanyl-L-cysteine -> AMP + [molybdopterin-synthase sulfur-carrier protein]-Gly-NH-CH2-C(O)SH + cysteine desulfurase (the persulfide group that is exclusively formed on C412, the other three cyteine residues are not involved in sulfur transfer, mass spectrometric analysis, overview. A disulfide bridge between C316 and C324 is not essential for sulfur transfer in vitro); Homo sapiens [Matthies 2005]

Cofactors:
- ATP (MoaD binds to MoeB only in the presence of ATP); Escherichia coli [Dahl 2011]

Metals and ions:
- Mg2+ (required); Escherichia coli [Leimkuehler 2001]

Activators (+):
- IscS protein (IscS, a three-domain rhodanese-like protein, specifically interacts with YnjE for the formation of the persulfide group on YnjE and enhances the reaction in an in vitro system, consisting of MPT synthase, MoeB, Mg-ATP, IscS, L-cysteine, and YnjE. It also interacts with MoeB. The role of YnjE is to make the sulfur transfer from IscS for Moco biosynthesis more specific, since IscS is involved in a variety of different sulfur transfer reactions in the cell. IscS is the preferred sulfur donor for YnjE in vivo); Escherichia coli [Dahl 2011]
- YnjE protein (specifically interacts with IscS for the formation of the persulfide group on YnjE and enhances the reaction in an in vitro system, consisting of MPT synthase, MoeB, Mg-ATP, IscS, L-cysteine, and YnjE. Best activating in a ratio of 1:2 with MPT, is inhibitory at ratio 1:10. It also interacts with MoeB. The role of YnjE is to make the sulfur transfer from IscS for Moco biosynthesis more specific, since IscS is involved in a variety of different sulfur transfer reactions in the cell. IscS is the preferred sulfur donor for YnjE in vivo. Nevertheless YnjE is not a real enhancer of L-cysteine desulfurase activity, but rather leads to a better rate of conversion of cPMP to MPT. YnjE occurs in the cytosol and the periplasm); Escherichia coli [Dahl 2011]

KM:
- kinetics of dithiothreitol:thiosulfate oxidoreductase activity and thiosulfate:cyanide sulfurtransferase activity; Homo sapiens [Krepinsky 2007]

Function:
- L-cysteine can serve as the source of the sulfur for the biosynthesis of MPT in vitro but only in the presence of a persulfide-containing sulfurtransferase such as IscS, cysteine sulfinate desulfinase (CSD), or CsdB. But IscS is not required for the in vivo sulfuration of MPT synthase. Development of a fully defined in vitro system in which an inactive form of MPT synthase can be activated by incubation with MoeB, Mg-ATP, L-cysteine, and one of the NifS-like sulfurtransferases, and the addition of precursor Z to the in vitro system gives rise to MPT formation, overview. Three NifS-like sulfurtransferases can catalyze the activation of MPT synthase; Escherichia coli [Leimkuehler 2001]
- MOCS3 interacts with both URM1, an ubiquitin-like modifier involved in the specific formation of 2-thiouridine tRNA in humans, and MOCS2A in vivo and in vitro, MOCS2A and URM1 are beta-grasp fold proteins that contain a highly conserved C-terminal double glycine motif. Deletion of the C-terminal glycine of either MOCS2A or URM1 results in a loss of interaction with MOCS3. Extension of the C-terminus with an additional glycine of MOCS2A and URM1 alters the localization of MOCS3from the cytosol to the nucleus; Homo sapiens [Chowdhury 2012]
- MoeB-MoaD complex formation by protein-protein interactions, MoaD binds to MoeB only in the presence of ATP, while IscS is not essential for the binding of MoeB to YnjE, IscS and MoeB bind independently to YnjE; Escherichia coli [Dahl 2011]
- Nfs1 interacts specifically with MOCS3-RLD and sulfur is transferred from L-cysteine to MOCS3-RLD via an Nfs1-bound persulfide intermediate. Cytosolic Nfs1 has an important role in sulfur transfer for the biosynthesis of Moco. Isd11 functions as an adapter and stabilizer of Nfs1. Sulfur transfer mechanism, overview; Homo sapiens [Marelja 2008]
- the MOCS3 C-terminal domain is homologous to rhodanese-like proteins. The last amino acid must be either polar or positively charged to increase the thiosulfate sulfurtransferase activity of MOCS3-RLD; Homo sapiens [Krepinsky 2007]
- the enzyme contains two potential nucleotide binding Gly-rich motifs (Gly-X-Gly-X-X-Gly) starting at residue positions 173 and 189; Aspergillus nidulans [Appleyard 1998]
- the recombinant His6-tagged MOCS3-RLD is partially gluconoylated at the N-terminus which results in a heterogeneity of the protein but does not influence sulfurtransferase activity; Homo sapiens [Matthies 2005]
- evolution (MOCS3 belongs to the class of rhodaneses that is found in combination with another protein domain, and contains one rhodanese domain of 158 amino acids at the C-terminus with a sequence identity of less than 20% with the classic two-domain rhodaneses, phylogenetic analysis of MoeB homologues, overview); Homo sapiens [Krepinsky 2007]
- malfunction (mutation of the putative persulfide-forming active-site cysteine residue C412 abolishes the sulfurtransferase activity of MOCS3-RLD completely); Homo sapiens [Matthies 2004]
- malfunction (the moeB mutant of Escherichia coli contains inactive MPT synthase devoid of the thiocarboxylate); Escherichia coli [Leimkuehler 2001]
- metabolism (the enzyme catalyzes the second step of the molybdenum cofactor (Moco) biosynthesis); Escherichia coli [Dahl 2011]
- metabolism (the enzyme is involved in the biosynthesis of the molybdenum cofactor divided into three steps: conversion of GTP to precursor, transformation of the precursor to molybdopterin, and insertion of molybdenum into MPT to form the molybdenum cofactor); Homo sapiens [Krepinsky 2007]
- metabolism (the enzyme is involved in the biosynthesis of the molybdenum cofactor, catalyzing the transfer of the sulfur atom of the C-terminal thiocarboxylate from the small subunit of the synthase to generate the dithiolene group of MPT. After the transfer of sulfur from MPT synthase to precursor Z, MPT synthase is present in an inactive, desulfurated form lacking the C-terminal thiocarboxylate group at the MoaD subunit of the protein); Escherichia coli [Leimkuehler 2001]
- physiological function (conversion of precursor Z to molybdopterin (MPT) by Escherichia coli MPT synthase entails the transfer of the sulfur atom of the C-terminal thiocarboxylate from the small subunit of the synthase to generate the dithiolene group of MPT. The sulfurtransferase is also required in the transfer of cysteine sulfur in the in vitro synthesis of molybdopterin from precursor Z. The sulfur is transferred as a protein-bound persulfide); Escherichia coli [Leimkuehler 2001]
- physiological function (in Escherichia coli, the L-cysteine desulfurase IscS is the primary sulfur donor for the formation of the thiocarboxylate by MoeB on the small subunit (MoaD) of MPT synthase, which catalyzes the conversion of cyclic pyranopterin monophosphate to molybdopterin, MPT. YnjE, a three-domain rhodanese-like protein from Escherichia coli, interacts with MoeB possibly for sulfur transfer to MoaD. Modeling of molybdopterin formation in the complex containing MoeB, MoaaD, MoaE, YnjE, IscC, and AMP, overview); Escherichia coli [Dahl 2011]
- physiological function (molybdopterin synthase sulfurase is involved in sulfur transfer to the C-terminus of the molybdopterin synthase, which synthesizes the molybdenum cofactor, that play a central role in several enzymes, role of specific conserved residues in the six amino acid active site loop of MOCS3-RLD in thiosulfate sulfurtransferase activity); Homo sapiens [Krepinsky 2007]
- physiological function (te enzyme is required for the conversion of precursor Z to molybdopterin); Aspergillus nidulans [Appleyard 1998]
- physiological function (the E1-catalyzed activation of the ubiquitin-like protein resembles the second step of the molybdenum cofactor (Moco) biosynthesis in humans and bacteria. For Moco biosynthesis in humans, the E1-like protein MOCS3 forms a thiocarboxylate group at the C-terminal glycine of the beta-grasp fold protein MOCS2A. molybdenum cofactor biosynthesis and tRNA thiolation steps are linked by the MOCS3 protein in humans, mechanism of protein conjugation and thiocarboxylate formation in sulfur transfer pathways, overview); Homo sapiens [Chowdhury 2012]
- physiological function (the MOCS3 protein is believed to catalyze both the adenylation and the subsequent generation of a thiocarboxylate group at the C terminus of the smaller subunit of molybdopterin (MPT) synthase, the C-terminal segment of MOCS3 displays similarities to the sulfurtransferase rhodanese. The MOCS3 rhodanese-like domain provides the sulfur for the thiocarboxylation of MOCS2A, the small MPT synthase subunit in humans. C412 is important for catalysis. The MoeB domain of MOCS3 is not involved in sulfur transfer in vitro); Homo sapiens [Matthies 2004]
- physiological function (the human MOCS3 gene encodes a protein involved in activation and sulfuration of the C-terminus of MOCS2A, the smaller subunit of the molybdopterin (MPT) synthase. MPT synthase catalyzes the formation of the dithiolene group of MPT that is required for the coordination of the molybdenum atom in the last step of molybdenum cofactor (Moco) biosynthesis. The L-cysteine desulfurase Nfs1 might be involved in the sulfuration ofMOCS3 in vivo. Sulfur transfer mechanism, overview); Homo sapiens [Marelja 2008]
- physiological function (the human MOCS3 protein contains a C-terminal segment displaying similarities to the sulfurtransferase rhodanese. MOCS3 catalyzes both the adenylation and the subsequent generation of a thiocarboxylate group at the C-terminus of the smaller subunit of molybdopterin, MPT, synthase during molybdenum cofactor biosynthesis in humans. The N-terminus of MOCS3 is expected to activate the C-terminal glycine of, MOCS2A to form an acyl adenylate. Subsequently, the C-terminal rhodanese-like domain (RLD) of MOCS3 acts as a direct sulfur donor for the formation of a thiocarboxylate group on MOCS2A, The MOCS2A thiocarboxylate sulfur is used for the generation of the dithiolene moiety of molybdopterin which coordinates the molybdenum atom in molybdenum cofactor. The enzyme is able to provide the sulfur for the thiocarboxylation of MOCS2A in a defined in vitro system for the generation of MPT from precursor Z); Homo sapiens [Matthies 2005]

Localisation:
- cytosol; Homo sapiens [Marelja 2008, Matthies 2004, Fraesdorf 2014]

Variants:
- development of a fully defined in vitro system in which an inactive form of MPT synthase can be activated by incubation with MoeB, Mg-ATP, L-cysteine, and one of the NifS-like sulfurtransferases, and the addition of precursor Z to the in vitro system gives rise to MPT formation; Escherichia coli [Leimkuehler 2001]
- generation of several hundred cnx mutants by radom mutagenesis, activity analysis and phenotypes, overview; Aspergillus nidulans [Appleyard 1998]
- when the six amino acid active site loop of MOCS3 rhodanese-like domain is exchanged with the loop found in bovine rhodanese, thiosulfate:cyanide sulfurtransferase activity is increased 165fold. By site-directed mutagenesis also the whole loop is exchanged with the one found in bovine rhodanese, which results in a 36fold increase in the kcat with dithiothreitol in the assay mixture and a 165fold increased kcat with cyanide as sulfur acceptor; Homo sapiens [Krepinsky 2007]
- C316A (site-directed mutagenesis, the mutant shows unaltered activity compared to the wild-type enzyme); Homo sapiens [Matthies 2004]
- C316A/C324A (site-directed mutagenesis, the mutant shows unaltered activity compared to the wild-type enzyme); Homo sapiens [Matthies 2005]
- C316A/C324A/C365A (site-directed mutagenesis, the mutant shows unaltered activity compared to the wild-type enzyme); Homo sapiens [Matthies 2005]
- C324A (site-directed mutagenesis, the mutant shows unaltered activity compared to the wild-type enzyme); Homo sapiens [Matthies 2004]
- C365A (site-directed mutagenesis, the mutant shows unaltered activity compared to the wild-type enzyme); Homo sapiens [Matthies 2004]
- C412A (site-directed mutagenesis, exchange of the conserved active site loop residue, inactive mutant); Homo sapiens [Matthies 2005, Matthies 2004]
- D417R (site-directed mutagenesis, the kcat of the mutant variant is increased 83fold when dithiothreitol is used as reductant, or 470fold when cyanide is used as sulfur acceptor); Homo sapiens [Krepinsky 2007]
- D417T (site-directed mutagenesis, the mutant shows a 17fold increased dithiothreitol:thiosulfate oxidoreductase activity or a 90fold increased thiosulfate:cyanide sulfurtransferase activity); Homo sapiens [Krepinsky 2007]
- G160D (radom mutagenesis, temperature-sensitive phenotype); Aspergillus nidulans [Appleyard 1998]
- G178D (radom mutagenesis, temperature-sensitive phenotype); Aspergillus nidulans [Appleyard 1998]
- G342S (radom mutagenesis., temperature-sensitive phenotype); Aspergillus nidulans [Appleyard 1998]
- G415A (site-directed mutagenesis, the mutant shows reduced activity compared to the wild-type enzyme); Homo sapiens [Krepinsky 2007]
- K413R (site-directed mutagenesis, the mutant shows reduced activity compared to the wild-type enzyme); Homo sapiens [Krepinsky 2007]
- L414K (site-directed mutagenesis, the mutant shows reduced activity compared to the wild-type enzyme); Homo sapiens [Krepinsky 2007]
- N416V (site-directed mutagenesis, the mutant shows reduced activity compared to the wild-type enzyme); Homo sapiens [Krepinsky 2007]
- P458G (site-directed mutagenesis, the mutant shows reduced activity compared to the wild-type enzyme); Homo sapiens [Krepinsky 2007]
- Y460A (site-directed mutagenesis, the mutant shows reduced activity compared to the wild-type enzyme); Homo sapiens [Krepinsky 2007]

Subunits:
- the 158 C-terminal amino acids form the MOCS3 rhodanese-like domain, MOCS3-RLD; Homo sapiens [Matthies 2004]

pH optimum:
- 7.2 (assay at); Escherichia coli, Homo sapiens [Leimkuehler 2001, Chowdhury 2012]
- 8 (assay at); Escherichia coli [Dahl 2011]
- 8.6 (assay at); Homo sapiens [Matthies 2005, Matthies 2004]

Temperature optimum:
- 22 °C (assay at room temperature); Escherichia coli [Leimkuehler 2001]
- 25 °C (assay at); Homo sapiens [Chowdhury 2012]
- 30 °C (assay at); Escherichia coli [Dahl 2011]

Cloning:
- gene cnxF, DNA and amino acid sequence determination and analysis, sequence comparison, genetic structure and organization; Aspergillus nidulans [Appleyard 1998]
- gene moeB, expression in Escherichia coli strain moaD2(DE3); Escherichia coli [Leimkuehler 2001]
- gene moeB, recombinant expression of MoeB in Escherichia coli strain BL21(DE3), and expression as N-terminally TAP-tagged protein in Escherichia coli strain CL100(DE3) (DELTAiscS); Escherichia coli [Dahl 2011]
- MOCS3 is encoded by an intronless gene located on chromosome 20, expression of wild-type and mutant tagged MOCS3 rhodanese-like domain, MOCS3-RLD, in Escherichia coli strain BL21(DE3); Homo sapiens [Matthies 2004]
- phylogenetic analysis; Homo sapiens [Krepinsky 2007]

Purification:
- recombinant MoeB from Echerichia coli strain moaD2(DE3) by ammonium sulfate fractionation, ion exchange chromatography, hydrophobic interaction chromatography, and gel filtration; Escherichia coli [Leimkuehler 2001]
- recombinant N-terminally TAP-tagged MoeB from Escherichia coli strain CL100(DE3) (DELTAiscS) by protein G affinity chromatography; Escherichia coli [Dahl 2011]
- recombinant tagged wild-type and mutant MOCS3 rhodanese-like domain, MOCS3-RLD, from Escherichia coli strain BL21(DE3) by affinity chromatography; Homo sapiens [Matthies 2004]

Names used:
- CnxF protein; Aspergillus nidulans [Appleyard 1998]
- IscS; Escherichia coli [Dahl 2011]
- L-cysteine desulfurase; Escherichia coli [Dahl 2011]
- MOCS3; Homo sapiens [Matthies 2005, Krepinsky 2007, Marelja 2008, Chowdhury 2012, Matthies 2004, Fraesdorf 2014]
- MOCS3 rhodanese-like domain; Homo sapiens [Krepinsky 2007]
- MOCS3-RLD; Homo sapiens [Matthies 2005, Krepinsky 2007]
- MoeB; Escherichia coli [Leimkuehler 2001, Dahl 2011]
- molybdenum cofactor biosynthesis protein; Homo sapiens [Chowdhury 2012]
- molybdenum cofactor synthesis protein 3; Homo sapiens [Fraesdorf 2014]
- molybdopterin synthase sulfurase; Homo sapiens [Krepinsky 2007]
- molybdopterin synthase sulfurylase; Aspergillus nidulans [Appleyard 1998]

References:
[Matthies 2005] Matthies, A.; Nimtz, M.; Leimkühler, S. Molybdenum cofactor biosynthesis in humans: Identification of a persulfide group in the rhodanese-like domain of MOCS3 by mass spectrometry (2005), Biochemistry, 44, 7912-7920.
[Krepinsky 2007] Krepinsky, K.; Leimkuehler, S. Site-directed mutagenesis of the active site loop of the rhodanese-like domain of the human molybdopterin synthase sulfurase MOCS3. Major differences in substrate specificity between eukaryotic and bacterial homologs (2007), FEBS J., 274, 2778-2787.
[Appleyard 1998] Appleyard, M.V.C.L.; Sloan, J.; Kanan, G.; Heck, I.; Kinghorn, J.; Unkles, S. The Aspergillus nidulans cnxF gene and its involvement in molybdopterin biosynthesis: molecular characterization and analysis of in vivo generated mutants (1998), J. Biol. Chem., 273, 14869-14876.
[Leimkuehler 2001] Leimkuehler, S.; Rajagopalan, K.V. A sulfurtransferase is required in the transfer of cysteine sulfur in the in vitro synthesis of molybdopterin from precursor Z in Escherichia coli (2001), J. Biol. Chem., 276, 22024-22031.
[Marelja 2008] Marelja, Z.; Stoecklein, W.; Nimtz, M.; Leimkühler, S. A novel role for human Nfs1 in the cytoplasm: Nfs1 acts as a sulfur donor for MOCS3, a protein involved in molybdenum cofactor biosynthesis (2008), J. Biol. Chem., 283, 25178-25185.
[Dahl 2011] Dahl, J.; Urban, A.; Bolte, A.; Sriyabhaya, P.; Donahue, J.; Nimtz, M.; Larson, T.; Leimkuehler, S. The identification of a novel protein involved in molybdenum cofactor biosynthesis in Escherichia coli (2011), J. Biol. Chem., 286, 35801-35812.
[Chowdhury 2012] Chowdhury, M.; Dosche, C.; Löhmannsröben, H.; Leimkühler, S. Dual role of the molybdenum cofactor biosynthesis protein MOCS3 in tRNA thiolation and molybdenum cofactor biosynthesis in humans (2012), J. Biol. Chem., 287, 17297-17307.
[Matthies 2004] Matthies, A.; Rajagopalan, K.; Mendel, R.; Leimkühler, S. Evidence for the physiological role of a rhodanese-like protein for the biosynthesis of the molybdenum cofactor in humans (2004), Proc. Natl. Acad. Sci. USA, 101, 5946-5951.
[Fraesdorf 2014] Fraesdorf, B.; Radon, C.; Leimkuehler, S. Characterization and interaction studies of two isoforms of the dual localized 3-mercaptopyruvate sulfurtransferase TUM1 from humans (2014), J. Biol. Chem., 289, 34543-34556.